Biosynthesis of curacin A in Moorea producens 3L

Organism: Moorea producens 3L (NCBI taxon 489825)
Biosynthetic class: NRPS, Type I; PKS, Type I
Locus: HQ696500.1. Evidence linking the locus to the compound: Enzymatic assays; Gene expression correlated with compound production
Annotation: completeness complete, quality questionable.

Compounds
- curacin A: C23H35NOS, 373.2439 Da; SMILES CO[C@H](CC\C(C)=C\C=C\CC\C=C/[C@H]1CSC(=N1)[C@@H]1C[C@@H]1C)CC=C; bioactivity: antitubulin; database ids npatlas:NPA03438, pubchem:6438908, chebi:3961, chembl:CHEMBL89138, chemspider:4445239

Thioesterase results in decarboxylation and desulfonation of the compound. 

Genes, in cluster order
- AEE88276.1 (336 aa, - strand): hypothetical protein
- AEE88277.1 (2211 aa, - strand): CurM. role: scaffold biosynthesis (shown by activity assay); domain order PKS_KS(Hybrid-KS) - PKS_AT - PKS_KR - ACP - Thioesterase
- AEE88278.1 (1956 aa, - strand): CurL. role: scaffold biosynthesis; domain order PKS_KS(Hybrid-KS) - PKS_AT - oMT - PKS_KR - PKS_PP
- AEE88279.1 (2232 aa, - strand): CurK. role: scaffold biosynthesis; domain order PKS_KS(Hybrid-KS) - PKS_AT - PKS_DH2 - PKS_ER - PKS_KR - PKS_PP
- AEE88280.1 (2298 aa, - strand): CurJ. role: scaffold biosynthesis; domain order PKS_KS(Hybrid-KS) - PKS_AT - PKS_DH2 - cMT - PKS_KR - PKS_PP
- AEE88281.1 (1656 aa, - strand): CurI. role: scaffold biosynthesis; domain order PKS_KS(Hybrid-KS) - PKS_AT - PKS_KR - PKS_PP
- AEE88282.1 (2199 aa, - strand): CurH. role: scaffold biosynthesis; domain order PKS_KS(Hybrid-KS) - PKS_AT - PKS_DH - PKS_ER - PKS_KR - PKS_PP
- AEE88283.1 (1583 aa, - strand): CurG. role: scaffold biosynthesis; domain order PKS_KS(Hybrid-KS) - PKS_AT - PKS_KR - PKS_PP
- AEE88284.1 (3195 aa, - strand): CurF. role: scaffold biosynthesis (shown by activity assay); domain order ECH - PKS_ER - PKS_KS(Trans-AT-KS) - PKS_AT - PKS_DH2 - PKS_PP - Heterocyclization - AMP-binding - PCP
- AEE88285.1 (254 aa, - strand): CurE. role: tailoring (shown by activity assay); domain order ECH
- AEE88286.1 (419 aa, - strand): CurD. predicted role: biosynthetic; domains Chal_sti_synt_N
- AEE88287.1 (408 aa, - strand): CurC. predicted role: biosynthetic; domain order PKS_KS(Iterative-KS)
- AEE88288.1 (79 aa, - strand): CurB. role: activation / processing (shown by activity assay); domain order PP-binding
- AEE88289.1 (2311 aa, - strand): CurA. role: scaffold biosynthesis (shown by activity assay); domain order GNAT - ACP - PKS_KS(Hybrid-KS) - PKS_AT - Hal - ACP_beta - ACP_beta - ACP_beta
- AEE88290.1 (47 aa, - strand): hypothetical protein

Assembly line
Module 4 on AEE88284.1 (NRPS type1): condensation - adenylation selecting cysteine [Structure-based inference]
Module on AEE88288.1 (PKS trans at starter): ACP
Module on AEE88287.1 (PKS trans at): ketosynthase
Module on AEE88285.1 (PKS trans at starter): enoylreductase
Module 0 on AEE88289.1 (PKS modular starter): acyltransferase - ACP
Module 1 on AEE88289.1 (PKS modular): ketosynthase - acyltransferase - ACP - ACP - ACP
Module 2 on AEE88284.1 (PKS trans at starter): enoylreductase
Module 3 on AEE88284.1 (PKS modular): ketosynthase - acyltransferase - dehydratase - ACP
Module 5 on AEE88283.1 (PKS modular): ketosynthase - acyltransferase - ketoreductase (stereochemistry B) - dehydratase - ACP
Module 6 on AEE88282.1 (PKS modular): ketosynthase - acyltransferase - dehydratase - enoylreductase - ketoreductase (stereochemistry A) - ACP
Module 7 on AEE88281.1 (PKS modular): ketosynthase - acyltransferase - dehydratase - ketoreductase (stereochemistry A) - ACP
Module 8 on AEE88280.1 (PKS modular): ketosynthase - acyltransferase - dehydratase - ketoreductase (stereochemistry A) - methyltransferase - ACP
Module 9 on AEE88279.1 (PKS modular): ketosynthase - acyltransferase - dehydratase - enoylreductase - ketoreductase (stereochemistry A) - ACP
Module 10 on AEE88278.1 (PKS modular): ketosynthase - acyltransferase - ketoreductase (stereochemistry A) - methyltransferase - ACP
Module 11 on AEE88277.1 (PKS modular): ketosynthase - acyltransferase - ketoreductase (stereochemistry A) - thioesterase - ACP

References: PMID 15332855, PMID 10482399, PMID 10496976, PMID 9443933, PMID 7565634, PMID 16834357, PMID 17928301, PMID 19835378, PMID 20660778, PMID 21387490, PMID 21357626, PMID 22103656, PMID 22991895